a-box regulon
Bacillus subtilis 168, SubtiWiki

Targets (1):
- pbuE (BSU_05800), putative hypoxanthine exporter: termination/antitermination
